# dTDP-6-deoxy-beta-L-talose:NAD+ 4-oxidoreductase
KEGG reaction R10190

## Equation
dTDP-6-deoxy-beta-L-talose + NAD+ <=> dTDP-4-dehydro-beta-L-rhamnose + NADH + H+

## Compounds
NAD+ (C00003, C21H28N7O14P2)
NADH (C00004, C21H29N7O14P2)
H+ (C00080, H)
dTDP-4-dehydro-beta-L-rhamnose (C00688, C16H24N2O15P2)
dTDP-6-deoxy-beta-L-talose (C03187, C16H26N2O15P2)

## Substrate-product pairs
NAD+ / NADH (RC00001)
dTDP-4-dehydro-beta-L-rhamnose / dTDP-6-deoxy-beta-L-talose (RC00182)

## Pathways
Polyketide sugar unit biosynthesis (map00523)
Biosynthesis of various nucleotide sugars (map00541)
Metabolic pathways (map01100)
Biosynthesis of secondary metabolites (map01110)
Biosynthesis of nucleotide sugars (map01250)

## Modules
dTDP-6-deoxy-L-Tal biosynthesis, Glc-1P => dTDP-6-deoxy-L-Tal (M01022)

## Enzymes
dTDP-6-deoxy-L-talose 4-dehydrogenase (NAD+) (EC 1.1.1.339)
dTDP-6-deoxy-L-talose 4-dehydrogenase [NAD(P)+] (EC 1.1.1.344)

## Orthologs
dTDP-6-deoxy-L-talose 4-dehydrogenase (NAD+) (tll, K19180)
dTDP-6-deoxy-L-talose 4-dehydrogenase [NAD(P)+] (tal, K19652)

## Comment
NADP+ (see R02776)

## Cross-references
RHEA: 34450
